EC 3.5.1.28: N-acetylmuramoyl-L-alanine amidase (BRENDA) (part 6 of 7)
Reaction: GlcNAc-MurNAc-L-Ala-D-isoglutaminyl-meso-diaminopimelyl-D-Ala-D-Ala + H2O = N-acetylglucosaminyl-N-acetylmuramic acid + L-Ala-D-isoglutaminyl-meso-diaminopimelyl-D-Ala-D-Ala

Storage:
- -18°C, several months, no loss of activity; Mus musculus, Homo sapiens [Valinger 1982]
- -20°C or 4°C, overnight, in glass tubes, total loss of activity; Staphylococcus aureus [Singer 1972]
- -20°C, 1 month, no loss of activity; Streptococcus pneumoniae [Höltje 1976]
- -20°C, 3 months, little change in activity; Priestia megaterium [Chan 1972]
- -20°C, crude cell extract, 2 years, 20% loss of activity; Staphylococcus aureus [Singer 1972]
- -20°C, overnight, in polycarbonate tubes, 25-50% loss of activity; Staphylococcus aureus [Singer 1972]
- -20°C, several months, no loss of activity; Bacillus subtilis [Lindsay 1976]
- 0°C, activity decreases by 97% in the first 24 hours after preparation; Escherichia phage T7 [Kleppe 1977]
- 0°C, enzyme-resin complex, several months, no loss of activity; Streptomyces sp. [Ghuysen 1969]

Organic solvents:
- Triton X-100 (about 130% activity in the presence of 0.1 (v/v) Triton X-100); Bacillus cereus phage [Park 2012]
- Tween 20 (about 115% activity in the presence of 0.1 (v/v) Tween 20); Bacillus cereus phage [Park 2012]

Crystal structure:
- hanging drop vapor diffusion method, using 1 M LiCl, 10% (w/v) polyethylene glycol 6000 in a 0.1 M sodium citrate buffer (pH 4) for the native structure, and 1 M MgSO4 in a 0.1 M sodium acetate buffer (pH 4.6) for the Se-Met structure. The apoenzyme in complex with the substrate anhydro-N-acetylmuramic-acid-L-Ala-gamma-D-Glu-L-Lys is crystallized using 50% (w/v) polyethylene glycol 6000, 0.1 M sodium citrate buffer (pH 4), and 5 mM EDTA. The holoenzyme in complex with the product L-Ala-gamma-D-Glu-L-Lys is crystallized using 1 M MgCl2 in a 0.1 M sodium acetate buffer, pH 4.6; Escherichia coli [Kerff 2010]
- purified enzyme Rv3717 free, or in complex with L-Ala-iso-D-Gln product or Zn2+, hanging drop vapor diffusion method, from 200 mM NaCl, 100 mM Tris, pH 8.5, 25% PEG 3350, X-ray diffraction structure determination and analysis at 2.1-2.67 A resolution, molecular replacement method using Bartonella henselae AmiB as the search model, PDB code 3NE8; Mycobacterium tuberculosis [Prigozhin 2013]
- purified recombinant catalytic domain AmiC2-cat, X-ray diffraction structure determination and analysis at 1.12 A resolution; Nostoc punctiforme [Buettner 2016]
- two crystal forms of the C-terminal cell wall anchoring/choline-binding domain of LytA; Streptococcus pneumoniae [Fernandez-Tornero 2002]

Cloning:
- ampD gene, expression in Escherichia coli; Citrobacter freundii [Genereux 2004]
- Escherichia coli; Staphylococcus aureus, Dubowvirus dv11, Pneumococcal bacteriophage HB-3 [Oshida 1995, Navarre 1999, Romero 1990, Foster 1995]
- expressed in Escherichia coli BL21 Star(DE3) cells; Bacillus cereus phage [Park 2012]
- expressed in Escherichia coli BL21(DE3) cells; Citrobacter freundii, Staphylococcus aureus [Lee 2009, Frankel 2011]
- expressed in Escherichia coli BL21(DE3) cells as a cytoplasmic N-terminal His10-tagged fusion protein; Bacillus subtilis [Litzinger 2010]
- expressed in Escherichia coli LMG194 and B180 cells; Escherichia coli [Kerff 2010]
- expression in COS-7 cells and in HepG2/C3A human hepatoblastoma cells; Homo sapiens [Wang 2003]
- expression in Escherichia coli; Clostridium perfringens, Vibrio anguillarum [Kumazawa 2007, Ahn 2006]
- gene amiB, DNA and amino acid sequence determination and analysis, overexpression of the C-terminally His-tagged enzyme in Escherichia coli strain BL21(DE3), subcloning in Escherichia coli strain DH5alpha; Pseudomonas aeruginosa [Scheurwater 2007]
- gene amiC, functional recombinant expression of GST-tagged wild-type enzyme and isolated catalytic domain in Escherichia coli strain MG165; Nostoc punctiforme [Buettner 2016]
- gene amiC, recombinant expression of N-terminally His6-tagged enzyme AmiC residues 29-159 fused to GB1 in Escherichia coli strain BL21(DE3), cells are grown in M9 minimal media containing 13C6-glucose and 15NH4Cl as carbon and nitrogen sources, respectively; Neisseria gonorrhoeae [Young 2019]
- gene amiC, sequence comparisons, recombinant expression of C-terminally HA-tagged or His6-tagged wild-type and mutant enzymes in Escherichia coli strain DH5alpha; Neisseria gonorrhoeae [Lenz 2016]
- gene cwlB, the gene and upstream gene cwlA form one transcriptional unit, DNA and amino acid sequence determination and analysis, sequence comparison. Transcription of the operon is directed by a promoter, PcwlA, which is located upstream from the cwlA gene and that the transcription start site is a single 5'-end nucleotide residue T located 25 nucleotides upstream from the cwlA translational start codon. The activity of PcwlA is controlled by sigmaK. Subcloning and gene modifications in Escherichia coli strains TG1 and SCS110, recombinant expression of His-tagged enzyme in Escherichia coli strain BL21(DE3); Bacillus thuringiensis [Yang 2013]
- gene cwlC or RS15875, DNA and amino acid sequence determination and analysis, sequence comparisons, recombinant expression of His-tagged enzyme in Escherichia coli strain BL21(DE3), cwlC is transcribed as a monocistronic unit and its expression is dependent on sporulation sigma factor K; Bacillus thuringiensis [Chen 2018]
- gene cwlD, DNA and amino acid sequence determination and analysis from strains CP26, CP39, CP509, CP297, CP697, CP726, CP776, CP1036, and CP1113, genotyping, recombinant expression in Escherichia coli strain Rosetta 2 (DE3), cloning in Escherichia coli strain DH5alpha; Clostridium perfringens [Tillman 2013]
- gene cwlJ1, recombinant expression of His6-tagged enzyme in Escherichia coli strain BL21 (DE3) pLysS; Bacillus anthracis [Wu 2015]
- gene IBBPl23_21, DNA and amino acid sequence determination and analysis, recombinant expression of His6-tagged in Escherichia coli strains JM109 and BL21(DE3); Paenibacillus phage phiIBB_P123 [Oliveira 2015]
- gene lytAB6, DNA and amino acid sequence determination and analysis, phylogenetic analysis, overexpression of the phage enzyme in Escherichia coli strain DH10B; Streptococcus mitis [Romero 2004]
- gene lytAHER, DNA and amino acid sequence determination and analysis, phylogenetic analysis, overexpression of the phage enzyme in Escherichia coli strain DH10B; Streptococcus mitis [Romero 2004]
- gene pglyrp2, DNA and amino acid sequence determination and analysis, no alternative splice forms, transient expression in COS-7 and HEK-293 cells, expression of wild-type and truncated mutant enzymes in Escherichia coli as inclusion bodies; Homo sapiens [Zhang 2005]
- gene PGRP-SB1, DNA and amino acid sequence determination and analysis, expression of His6-tagged 128 C-terminal residues and of his6-tagged 180 N-terminal residues in Escherichia coli strain XL-1I Blue; Drosophila melanogaster [Mellroth 2006]
- gene PGRP-SB1, expression of His6-tagged wild-type and mutant enzyme; Drosophila melanogaster [Mellroth 2003]
- gene RC0497, DNA and amino acid sequence determination and analysis, sequence comparisons and phylogenetic analysis, quantitative real-time PCR enzyme expression analysis, recombinant expression of His-tagged enzyme in Escherichia coli strain BL21(DE3); Rickettsia conorii [Patel 2020]
- gene Rv3717, expression of recombinant GST-tagged enzyme in Escherichia coli strain BL-21 Codon Plus; Mycobacterium tuberculosis [Prigozhin 2013]
- gene SA97_036, DNA and amino acid sequence determination and analysis, sequence comparisons and phylogenetic analysis, recombinant expression of N-terminally His-tagged cell wall binding domain CBD fused to GFP in Escherichia coli strain BL21(DE3); Staphylococcus phage SA97 [Chang 2017]
- gene skl, expression in Escherichia coli strain DH10B; Streptococcus mitis [Llull 2006]
- gene sle1, DNA and amino acid sequence determination and analysis, expression of His6-tagged 128 C-terminal residues and of His6-tagged 180 N-terminal residues in Escherichia coli strain XL-1I Blue; Staphylococcus aureus [Kajimura 2005]
- genen amiC, functional recombinant expression in Escherichia coli, enzyme AmiC complements and restores cell separation defects seen in Escherichia coli amidase mutants; Caulobacter vibrioides [Dubey 2018]
- lytA gene, expression in Escherichia coli RB791; Streptococcus pneumoniae [Fernandez-Tornero 2002]
- overexpression in Escherichia coli; Pseudomonas aeruginosa [Scheurwater 2007]
- PGRP-S4, DNA and amino acid sequence determination analysis, sequence comparisons and phylogenetic analysis and tree, recombinant expression of His-tagged enzyme in Escherichia coli strain BL21, real-time PCR analysis enzyme expression analysis; Bombyx mori [Yang 2017]
- sequence comparisons, recombinant expression of His-tagged wild-type and mutant endolysins in Escherichia coli strain BL21(DE3), subcloning in Escherichia coli strain XL10 GOLD phage mu1/6; Streptomyces [Farkasovska 2016]
- six N-acetylmuramic acid-L-alanine amidase genes are identified in Bacillus amyloliquefaciens strain TCCC11018, transcriptome analysis and quantitative real-time PCR enzyme expression analysis, subcloning in Escherichia coli strain EC135; Bacillus amyloliquefaciens [Zhang 2024]
- synthesis of a gene, codon optimized for Escherichia coli expression, that encodes the catalytic domain of the bacteriophage phiGVE2 amidase and the cell-wall binding (CWB) domain of the endolysin encoded by the genome of phiCP26F, recombinant expression of His-tagged chimeric enzyme PlyGVE2CpCWB in Escherichia coli strain BL21(DE3); Clostridium phage phiCP26F, Geobacillus virus E2 [Swift 2015]

Purification:
- 10-15fold; Mus musculus, Homo sapiens [Valinger 1982]
- 139fold; Pseudomonas aeruginosa [Watt 1997]
- 1500fold; Escherichia coli [Van Heijenoort 1975]
- 152.4fold; Streptococcus pneumoniae [Höltje 1976]
- 18.2fold; Bacillus subtilis [Smith 1995]
- 2259.3fold; Streptococcus milleri [Beukes 2000]
- 238fold; Paenibacillus polymyxa [Kwahara 1997]
- 354fold; Homo sapiens [Vanderwinkel 1990]
- 37.5fold; Streptomyces globisporus [Kawata 1984]
- 56fold; Homo sapiens [Mollner 1984]
- 7000-10000fold; Escherichia coli [Vanderwinkel 1985]
- 739fold; Homo sapiens [De Pauw 1995]
- 840fold; Escherichia phage T7 [Kleppe 1977]
- combination of affinity and cation-exchange chromatographies; Pseudomonas aeruginosa [Scheurwater 2007]
- DEAE-cellulose column chromatography; Streptococcus pneumoniae [Domenech 2011]
- from achromopeptidase; Achromobacter lyticus [Li 2000]
- gene PGRP-SB1, recombinant His6-tagged wild-type and mutant enzyme by nickel affinity chromatography; Drosophila melanogaster [Mellroth 2003]
- HiTrap column chromatography, gel filtration; Bacillus subtilis [Litzinger 2010]
- native enzyme 307.7fold from cell culture medium by dye-ligand affinity chromatography, the flow through of the step is used in hydrophobic interaction chromatography; Staphylococcus aureus [Kajimura 2005]
- native enzyme from liver by gel filtration, and immunoaffinity chromatography, native serum enzyme by immunoaffinity chromatography solubilization and purification of recombinant wild-type and truncated mutant enzymes from Escherichia coli inclusion bodies by treatment with 6 M urea and nickel affinity chromatography under denaturing conditions; Homo sapiens [Zhang 2005]
- Ni-nitrilotriacetate resin column chromatography; Bacillus cereus [Bourguet 2012]
- Ni-NTA resin column chromatography; Bacillus cereus phage [Park 2012]
- Ni-NTA Sepharose column chromatography, gel filtration; Staphylococcus aureus [Frankel 2011]
- recombinant C-terminally His-tagged enzyme 38fold from Escherichia coli by nickel affinity and cation exchange chromatography to 98% homogeneity; Pseudomonas aeruginosa [Scheurwater 2007]
- recombinant C-terminally His6-tagged wild-type and mutant enzymes from Escherichia coli by nickel affinity chromatography, dialysis, and tag cleavage via TEV protease, followed by another step of nickel affinity chromatography; Neisseria gonorrhoeae [Lenz 2016]
- recombinant GST-tagged enzyme from Escherichia coli strain BL-21 Codon Plus by glutathione affinity chromatography and tag cleavage, followed by a combined glutathione affinity/anion exchange chromatography step, and a gel filtration step; Mycobacterium tuberculosis [Prigozhin 2013]
- recombinant His-tagged chimeric enzyme PlyGVE2CpCWB from Escherichia coli strain BL21(DE3) by nickel affinity chromatography; Clostridium phage phiCP26F, Geobacillus virus E2 [Swift 2015]
- recombinant His-tagged enzyme from Escherichia coli strain BL21 by nickel affinity chromatography and dialysis; Bombyx mori [Yang 2017]
- recombinant His-tagged enzyme from Escherichia coli strain BL21(DE3); Bacillus thuringiensis, Rickettsia conorii [Chen 2018, Patel 2020]
- recombinant His-tagged enzyme from Escherichia coli strain BL21(DE3) cell walls by sonication and nickel affinity chromatography; Bacillus thuringiensis [Yang 2013]
- recombinant His-tagged wild-type and mutant endolysins from Escherichia coli strain BL21(DE3) by nickel affinity chromatography and ultrafiltration phage mu1/6; Streptomyces [Farkasovska 2016]
- recombinant His6-tagged enzyme from Escherichia coli strain BL21 (DE3) pLysS by nickel affinity chromatography; Bacillus anthracis [Wu 2015]
- recombinant His6-tagged from Escherichia coli strains JM109 and BL21(DE3) by nickel affinity chromatography and ultrafiltration; Paenibacillus phage phiIBB_P123 [Oliveira 2015]
- recombinant LytA; Streptococcus pneumoniae [Fernandez-Tornero 2002]
- recombinant N-terminally His-tagged cell wall binding domain CBD fused to GFP from Escherichia coli strain BL21(DE3) by nickel affinity chromatography to near homogeneity; Staphylococcus phage SA97 [Chang 2017]
- recombinant N-terminally His6-tagged enzyme AmiC residues 29-159 fused to GB1 from Escherichia coli strain BL21(DE3) by nickel affinity chromatography, tag cleavage by His6-TEV protease, and again nickel affinity chromatography; Neisseria gonorrhoeae [Young 2019]
- recombinant phage enzyme from Escherichia coli; Streptococcus mitis [Romero 2004]
- recombinant wild-type and mutant AmpD; Citrobacter freundii [Genereux 2004]
- S-Sepharose column chromatography, Q-Sepharose column chromatography, and Sephacryl S100 gel filtration; Escherichia coli [Kerff 2010]
- two methods; Homo sapiens [Hoijer 1996]

Renaturation:
- inactivation by treatment with 1.2 mM phosphatidylglycerol, complete recovery by adding K+, Mg2+, putrescine, spermidine or spermine; Escherichia coli [Vanderwinkel 1987]
- solubilization and purification of recombinant wild-type and truncated mutant enzymes from Escherichia coli inclusion bodies by treatment with 6 M urea and nickel affinity chromatography under denaturing conditions; Homo sapiens [Zhang 2005]

Application:
- cwlC gene deletion completely blocks the release of spores and crystals from the mother cell without affecting insecticidal activity. This may provide an effective strategy for crystal encapsulation against UV light inactivation; Bacillus thuringiensis [Chen 2018]
- agriculture (Bacillus thuringiensis strains targeting cwlC have the potential to become more effective biological control agents in agricultural applications since the crystal inclusion remains encapsulated in the mother cell at the end of sporulation); Bacillus thuringiensis [Chen 2018]
- agriculture (the recombinant thermostable chimeric endolysin can potentially be utilized as a feed additive to control the bacterium Clostridium perfringens during poultry production); Clostridium phage phiCP26F, Geobacillus virus E2 [Swift 2015]
- diagnostics (detection of Vibrio anguillarum, a fish pathogen via PCR-detection of the gene for N-acetylmuramoyl-L-alanine amidase); Vibrio anguillarum [Hong 2007]
- drug development (a thermophilic phage endolysin fusion to a Clostridium perfringens-specific cell wall binding domain creates an anti-Clostridium antimicrobial with improved thermostability, overview); Clostridium phage phiCP26F, Geobacillus virus E2 [Swift 2015]
- drug development (the enzyme can aid in the development of cell wall targeting therapeutics against Mycobacterium tuberculosis); Mycobacterium tuberculosis [Prigozhin 2013]
- drug development (the enzyme is a potential drug target); Mycolicibacterium smegmatis [Senzani 2017]

Names used:
- the enzyme belongs to the peptidoglycan recognition protein, PGRP, family; Drosophila melanogaster [Mellroth 2006, Mellroth 2003]
- the enzyme is a member of the choline-binding family, subfamily CHAP-containing enzymes, of proteins; Streptococcus mitis [Llull 2006]
- 1,6-anhydro-N-acetylmuramic acid-L-alanine amidase; Escherichia coli [Uehara 2007]
- 1,6-anhydro-N-acetylmuramyl-L-alanine amidase; Citrobacter freundii [Genereux 2004]
- AMI1; Mycolicibacterium smegmatis [Senzani 2017]
- AmiA; Helicobacter pylori [Chaput 2016]
- AmiB; Pseudomonas aeruginosa [Scheurwater 2007]
- AmiC; Neisseria gonorrhoeae, Caulobacter vibrioides [Young 2019, Dubey 2018, Lenz 2016]
- AmiC2; Nostoc punctiforme [Buettner 2016]
- AmiD; Escherichia coli [Kerff 2010]
- amidase 3; Clostridium perfringens [Tillman 2013]
- amidase-hydrolase (UniProt); Clostridium phage phiCP39-O [Swift 2015]
- AmiE; Staphylococcus epidermidis [Luetzner 2009]
- AmiE (formerly YbbE); Bacillus subtilis [Litzinger 2010]
- AmpD; Citrobacter freundii, Bacillus cereus [Genereux 2004, Lee 2009, Bourguet 2012]
- anhydroMurNAc-L-Ala amidase; Citrobacter freundii [Genereux 2004]
- AtlE (148 kDa autolysin of Staphylococcus epidermidis); Staphylococcus epidermidis [Heilmann 2003]
- Autolysin; Pseudomonas aeruginosa, Streptococcus pneumoniae [Scheurwater 2007, Frias 2009, Moscoso 2010, Domenech 2011]
- autolysin E; Staphylococcus epidermidis [Luetzner 2009]
- bacteriophage phiGVE2 amidase; Geobacillus virus E2 [Swift 2015]
- cell separation amidase; Neisseria gonorrhoeae [Lenz 2016]
- cell wall amidase; Nostoc punctiforme [Buettner 2016]
- Cell wall hydrolase; Bacillus thuringiensis, Bacillus anthracis, Bacillus amyloliquefaciens [Chen 2018, Wu 2015, Zhang 2024]
- CwhA (cell wall hydrolytic amidase); Achromobacter lyticus [Li 2000]
- CwlB protein; Bacillus thuringiensis [Yang 2013]
- cwlC; Bacillus thuringiensis [Chen 2018]
- CwlJ1; Bacillus anthracis [Wu 2015]
- endolysin; Bacillus cereus phage, Staphylococcus phage SA97, Staphylococcus phage GRCS, Paenibacillus phage phiIBB_P123, Clostridium phage phiCP39-O, Clostridium phage phiCP26F, Geobacillus virus E2 [Park 2012, Chang 2017, Linden 2015, Oliveira 2015, Swift 2015]
- endolysin Streptomyces phage mu1/6 Lytmu1/6 Streptomyces phage mu1/6; Streptomyces [Farkasovska 2016]
- GC-AmiC; Neisseria gonorrhoeae [Lenz 2016]
- GRCS_0011; Staphylococcus phage GRCS [Linden 2015]
- L-Ala-D-Glu endopeptidase (UniProt); Bacillus amyloliquefaciens [Zhang 2024]
- LysBPS13; Bacillus cereus phage [Park 2012]
- lysostaphin (activities: N-acetyl muramyl-L-alanine amidase, glycylglycine endopeptidase and endo-beta-N-acetyl glucosamidase); Staphylococcus simulans [Kumar 2008]
- LysSA97; Staphylococcus phage SA97 [Chang 2017]
- LytA; Streptococcus pneumoniae [Okumura 2009, Frias 2009, Moscoso 2010, Domenech 2011]
- LytA (major autolysin of Streptococcus pneumoniae); Streptococcus pneumoniae [Fernandez-Tornero 2002]
- LytA-like N-acetylmuramoyl-L-alanine amidase; Streptococcus mitis [Romero 2004]
- LytAB6; Streptococcus mitis [Romero 2004]
- LytAHER; Streptococcus mitis [Romero 2004]
- lytH; Bacillus amyloliquefaciens [Zhang 2024]
- LytN (LytN harbors LysM and histidine-dependent amidohydrolase/peptidase domains, the latter of which functions as both an N-acetylmuramoyl-L-alanine amidase and D-alanyl-glycine endopeptidase); Staphylococcus aureus [Frankel 2011]
- MSMEG_6281; Mycolicibacterium smegmatis [Senzani 2017]
- Mtb peptidoglycan amidase; Mycobacterium tuberculosis [Prigozhin 2013]
- MurnAc-lAA; Clostridium perfringens, Bacillus thuringiensis [Tillman 2013, Yang 2013, Chen 2018]
- N-acetyl muramyl-L-alanine amidase; Staphylococcus simulans [Kumar 2008]
- N-acetyl-muramoyl-L-alanine amidase; Clostridium perfringens [Kumazawa 2007]
- N-acetyl-muramoyl-L-alanine amidase (lysin PlyG); Bacillus phage gamma [Kikkawa 2008]
- N-acetylmuramoyl-L-alanine amidase; Vibrio anguillarum, Drosophila melanogaster, Escherichia coli, Staphylococcus epidermidis [Hong 2007, Ahn 2006, Garver 2006, Pennartz 2009, Luetzner 2009]

References:
[Oshida 1995] Oshida, T.; Sugai, M.; Komatsuzawa, H.; Hong, Y.M.; Suginaka, H.; Tomasz, A. A Staphylococcus aureus autolysin that has an N-acetylmuramoyl-L-alanine amidase domain and an endo-beta-N-acetylglucosaminidase domain: cloning, sequence analysis, and characterization (1995), Proc. Natl. Acad. Sci. USA, 92, 285-289.
[Vanderwinkel 1987] Vanderwinkel, E.; De Vlieghere, M.; Charles, P.; Baptist, V. Nature of the interactions involved in the lipid-protein complexes of the Escherichia coli N-acetylmuramoyl-L-alanine amidase (1987), Biochim. Biophys. Acta, 913, 238-244.
[Vanderwinkel 1985] Vanderwinkel, E.; De Vlieghere, M. Modulation of Escherichia coli N-acetylmuramoyl-L-alanine amidase activity by phosphatidylglycerol (1985), Biochim. Biophys. Acta, 838, 54-59.
[Mollner 1984] Mollner, S.; Braun, V. Murein hydrolase (N-acetyl-muramyl-L-alanine amidase) in human serum (1984), Arch. Microbiol., 140, 171-177.
[Kawata 1984] Kawata, S.; Takemura, T.; Takase, Y.; Yokogawa, K. Purification and characterization of N-acetylmuramyl-L-alanine amidase from Streptomyces globisporus 1829 (1984), Agric. Biol. Chem., 48, 261-269.
[Valinger 1982] Valinger, Z.; Ladesic, B.; Tomasic, J. Partial purification and characterization of N-acetylmuramyl-L-alanine amidase from human and mouse serum (1982), Biochim. Biophys. Acta, 701, 63-71.
[Kleppe 1977] Kleppe, G.; Jensen, H.B.; Pryme, J.F. Purification and characterization of the lytic enzyme N-acetylmuramyl-L-alanine amidase of bacteriophage T7 (1977), Eur. J. Biochem., 76, 317-326.
[Lindsay 1976] Lindsay, B.; Glaser, L. Characterization of the N-acetylmuramic acid L-alanine amidase from Bacillus subtilis (1976), J. Bacteriol., 127, 803-811.
[Höltje 1976] Höltje, J.V.; Tomasz, A. Purification of the pneumococcal N-acetylmuramyl-L-alanine amidase to biochemical homogeneity (1976), J. Biol. Chem., 251, 4199-4207.
[Van Heijenoort 1975] Van Heijenoort, J.; Parquet, C.; Flouret, B.; Van Heijenoort, Y. Envelope-bound N-acetylmuramyl-L-alanine amidase of Escherichia coli K 12. Purification and properties of the enzyme (1975), Eur. J. Biochem., 58, 611-619.
[Chan 1972] Chan, L.; Glaser, L. Purification of N-acetylmuramic acid-L-alanine amidase from Bacillus megaterium (1972), J. Biol. Chem., 247, 5391-5397.
[Singer 1972] Singer, H.J.; Wise, E.M.; Park, J.T. Properties and purification of N-acetylmuramyl-L-alanine amidase from Staphylococcus aureus H (1972), J. Bacteriol., 112, 932-939.
[Ghuysen 1969] Ghuysen, J.M.; Dierickx, L.; Coyette, J.; Leyh-Bouille, M.; Guinand, M.; Campbell, J.N. An improved technique for the preparation of Streptomyces peptidases and N-acetylmuramyl-L-alanine amidase active on bacterial wall peptidoglycans (1969), Biochemistry, 8, 213-222.
[Kwahara 1997] Kwahara, S.; Utsunomiya, C.; Ishikawa, S.; Sekiguchi, J. Purification and characterization of an autolysin of Bacillus polymyxa var. colistinus which is most active at acidic pH (1997), J. Ferment. Bioeng., 83, 419-422.
[Navarre 1999] Navarre, W.W.; Ton-That, H.; Faull, K.F.; Schneewind, O. Multiple enzymatic activities of the murein hydrolase from Staphylococcal phage phi 11. Identification of a D-alanyl-glycine endopeptidase activity (1999), J. Biol. Chem., 274, 15847-15856.
[Romero 1990] Romero, A.; Lopez, R.; Garcia, P. Characterization of the pneumococcal bacteriophage HB-3 amidase: cloning and expression in Escherichia coli (1990), J. Virol., 64, 137-142.
[Foster 1995] Foster, S.J. Molecular characterization and functional analysis fo the major autolysin of Staphylococcus aureus 8325/4 (1995), J. Bacteriol., 177, 5723-5725.
[Smith 1995] Smith, T.J.; Foster, S.J. Characterization of the involvement of two compensatory autolysins in mother cell lysis during sporulation of Bacillus subtilis 168 (1995), J. Bacteriol., 177, 3855-3862.
[Beukes 2000] Beukes, M.; Bierbaum, G.; Sahl, H.G.; Hastings, J.W. Purification and partial characterization of a murein hydrolase, Millericin B, produced by Streptococcus milleri NMSCC 061 (2000), Appl. Environ. Microbiol., 66, 23-28.
[Hoijer 1996] Hoijer, M.A.; Melief, M-J.; Keck, W.; Hazenberg, M.P. Purification and characterization of N-acetylmuramyl-L-alanine amidase from human plasma using monoclonal antibodies (1996), Biochim. Biophys. Acta, 1289, 57-64.
[Watt 1997] Watt, S.R.; Clarke, A.J. Isolation, purification, and characterization of the major autolysin from Pseudomonas aeruginosa (1997), Can. J. Microbiol., 43, 1054-1062.
[Vanderwinkel 1990] Vanderwinkel, E.; De Vlieghere, M.; De Pauw, P.; Cattalini, N.; Ledoux, V.; Gigot, D.; Ten Have, J.P. Purification and characterization of N-acetylmuramoyl-L-alanine amidase from human serum (1990), Biochim. Biophys. Acta, 1039, 331-338.
[De Pauw 1995] De Pauw, P; Neyt, C.; Vanderwinkel, E.; Wattiez, R.; Falmagne, P. Characterization of human serum N-acetylmuramyl-L-alanine amidase purified by affinity chromatography (1995), Protein Expr. Purif., 6, 371-378.
[Genereux 2004] Genereux, C.; Dehareng, D.; Devreese, B.; Van Beeumen, J.; Frere, J.M.; Joris, B. Mutational analysis of the catalytic centre of the Citrobacter freundii AmpD N-acetylmuramyl-L-alanine amidase (2004), Biochem. J., 377, 111-120.
[Li 2000] Li, S.; Norioka, S.; Sakiyama, F. Purification, characterization, and primary structure of a novel cell wall hydrolytic amidase, CwhA, from Achromobacter lyticus (2000), J. Biochem., 127, 1033-1039.
[Wang 2003] Wang, Z.M.; Li, X.; Cocklin, R.R.; Wang, M.; Fukase, K.; Inamura, S.; Kusumoto, S.; Gupta, D.; Dziarski, R. Human peptidoglycan recognition protein-L is an N-acetylmuramoyl-L-alanine amidase (2003), J. Biol. Chem., 278, 49044-49052.
[Fernandez-Tornero 2002] Fernandez-Tornero, C.; Garcia, E.; Lopez, R.; Gimenez-Gallego, G.; Romero, A. Two new crystal forms of the choline-binding domain of the major pneumococcal autolysin: insights into the dynamics of the active homodimer (2002), J. Mol. Biol., 321, 163-173.
[Heilmann 2003] Heilmann, C.; Thumm, G.; Chhatwal, G.S.; Hartleib, J.; Uekotter, A.; Peters, G. Identification and characterization of a novel autolysin (Aae) with adhesive properties from Staphylococcus epidermidis (2003), Microbiology, 149, 2769-2778.
[Mellroth 2006] Mellroth, P.; Steiner, H. PGRP-SB1: an N-acetylmuramoyl L-alanine amidase with antibacterial activity (2006), Biochem. Biophys. Res. Commun., 350, 994-999.
[Zhang 2005] Zhang, Y.; Van der Fits, L.; Voerman, J.S.; Melief, M.; Laman, J.D.; Wang, M.; Wang, H.; Wang, M.; Li, X.; Walls, C.D.; Gupta, D.; Dziarski, R. Identification of serum N-acetylmuramoyl-L-alanine amidase as liver peptidoglycan recognition protein 2 (2005), Biochim. Biophys. Acta, 1752, 34-46.
[Llull 2006] Llull, D.; Lopez, R.; Garcia, E. Skl, a novel choline-binding N-acetylmuramoyl-L-alanine amidase of Streptococcus mitis SK137 containing a CHAP domain (2006), FEBS Lett., 580, 1959-1964.
[Romero 2004] Romero, P.; Lopez, R.; Garcia, E. Characterization of LytA-like N-acetylmuramoyl-L-alanine amidases from two new Streptococcus mitis bacteriophages provides insights into the properties of the major pneumococcal autolysin (2004), J. Bacteriol., 186, 8229-8239.
[Mellroth 2003] Mellroth, P.; Karlsson, J.; Steiner, H. A scavenger function for a Drosophila peptidoglycan recognition protein (2003), J. Biol. Chem., 278, 7059-7064.
[Kajimura 2005] Kajimura, J.; Fujiwara, T.; Yamada, S.; Suzawa, Y.; Nishida, T.; Oyamada, Y.; Hayashi, I.; Yamagishi, J.; Komatsuzawa, H.; Sugai, M. Identification and molecular characterization of an N-acetylmuramyl-L-alanine amidase Sle1 involved in cell separation of Staphylococcus aureus (2005), Mol. Microbiol., 58, 1087-1101.
[Kumazawa 2007] Kumazawa, T.; Masayama, A.; Fukuoka, S.; Makino, S.; Yoshimura, T.; Moriyama, R. Mode of action of a germination-specific cortex-lytic enzyme, SleC, of Clostridium perfringens S40 (2007), Biosci. Biotechnol. Biochem., 71, 884-892.
[Hong 2007] Hong, G.E.; Kim, D.G.; Bae, J.Y.; Ahn, S.H.; Bai, S.C.; Kong, I.S. Species-specific PCR detection of the fish pathogen, Vibrio anguillarum, using the amiB gene, which encodes N-acetylmuramoyl-L-alanine amidase (2007), FEMS Microbiol. Lett., 269, 201-206.
[Uehara 2007] Uehara, T.; Park, J.T. An anhydro-N-acetylmuramyl-L-alanine amidase with broad specificity tethered to the outer membrane of Escherichia coli (2007), J. Bacteriol., 189, 5634-5641.
[Ahn 2006] Ahn, S.; Kim, D.; Jeong, S.; Hong, G.; Kong, I. Isolation of N-acetylmuramoyl-L-alanine amidase gene (amiB) from Vibrio anguillarum and the effect of amiB gene deletion on stress responses (2006), J. Microbiol. Biotechnol., 16, 1416-1421.
[Garver 2006] Garver, L.S.; Wu, J.; Wu, L.P. The peptidoglycan recognition protein PGRP-SC1a is essential for Toll signaling and phagocytosis of Staphylococcus aureus in Drosophila (2006), Proc. Natl. Acad. Sci. USA, 103, 660-665.
[Scheurwater 2007] Scheurwater, E.M.; Pfeffer, J.M.; Clarke, A.J. Production and purification of the bacterial autolysin N-acetylmuramoyl-l-alanine amidase B from Pseudomonas aeruginosa (2007), Protein Expr. Purif., 56, 128-137.
[Pennartz 2009] Pennartz, A.; Genereux, C.; Parquet, C.; Mengin-Lecreulx, D.; Joris, B. Substrate-induced inactivation of the Escherichia coli AmiD N-acetylmuramoyl-L-alanine amidase highlights a new strategy to inhibit this class of enzyme (2009), Antimicrob. Agents Chemother., 53, 2991-2997.
[Kumar 2008] Kumar, J.K. Lysostaphin: an antistaphylococcal agent (2008), Appl. Microbiol. Biotechnol., 80, 555-561.
[Luetzner 2009] Luetzner, N.; Paetzold, B.; Zoll, S.; Stehle, T.; Kalbacher, H. Development of a novel fluorescent substrate for Autolysin E, a bacterial type II amidase (2009), Biochem. Biophys. Res. Commun., 380, 554-558.
[Kikkawa 2008] Kikkawa, H.S.; Ueda, T.; Suzuki, S.; Yasuda, J. Characterization of the catalytic activity of the gamma-phage lysin, PlyG, specific for Bacillus anthracis (2008), FEMS Microbiol. Lett., 286, 236-240.
[Okumura 2009] Okumura, R.; Hoshino, K.; Otani, T.; Yamamoto, T. Quinolones with enhanced bactericidal activity induce autolysis in Streptococcus pneumoniae (2009), Chemotherapy, 55, 262-269.
[Lee 2009] Lee, M.; Zhang, W.; Hesek, D.; Noll, B.C.; Boggess, B.; Mobashery, S. Bacterial AmpD at the crossroads of peptidoglycan recycling and manifestation of antibiotic resistance (2009), J. Am. Chem. Soc., 131, 8742-8743.
[Frias 2009] Frias, M.J.; Melo-Cristino, J.; Ramirez, M. The autolysin LytA contributes to efficient bacteriophage progeny release in Streptococcus pneumoniae (2009), J. Bacteriol., 191, 5428-5440.
[Litzinger 2010] Litzinger, S.; Duckworth, A.; Nitzsche, K.; Risinger, C.; Wittmann, V.; Mayer, C. Muropeptide rescue in Bacillus subtilis involves sequential hydrolysis by beta-N-acetylglucosaminidase and N-acetylmuramyl-L-alanine amidase (2010), J. Bacteriol., 192, 3132-3143.
[Moscoso 2010] Moscoso, M.; Domenech, M.; Garcia, E. Vancomycin tolerance in clinical and laboratory Streptococcus pneumoniae isolates depends on reduced enzyme activity of the major LytA autolysin or cooperation between CiaH histidine kinase and capsular polysaccharide (2010), Mol. Microbiol., 77, 1052-1064.
[Domenech 2011] Domenech, M.; Garcia, E.; Moscoso, M. In vitro destruction of Streptococcus pneumoniae biofilms with bacterial and phage peptidoglycan hydrolases (2011), Antimicrob. Agents Chemother., 55, 4144-4148.
[Bourguet 2012] Bourguet, F.A.; Souza, B.E.; Hinz, A.K.; Coleman, M.A.; Jackson, P.J. Characterization of a novel lytic protein encoded by the Bacillus cereus E33L gene ampD as a Bacillus anthracis antimicrobial protein (2012), Appl. Environ. Microbiol., 78, 3025-3027.
[Park 2012] Park, J.; Yun, J.; Lim, J.A.; Kang, D.H.; Ryu, S. Characterization of an endolysin, LysBPS13, from a Bacillus cereus bacteriophage (2012), FEMS Microbiol. Lett., 332, 76-83.
[Frankel 2011] Frankel, M.B.; Hendrickx, A.P.; Missiakas, D.M.; Schneewind, O. LytN, a murein hydrolase in the cross-wall compartment of Staphylococcus aureus, is involved in proper bacterial growth and envelope assembly (2011), J. Biol. Chem., 286, 32593-32605.
[Kerff 2010] Kerff, F.; Petrella, S.; Mercier, F.; Sauvage, E.; Herman, R.; Pennartz, A.; Zervosen, A.; Luxen, A.; Fr่re, J.; Joris, B.; Charlier, P. Specific structural features of the N-acetylmuramoyl-L-alanine amidase amid from Escherichia coli and mechanistic implications for enzymes of this family (2010), J. Mol. Biol., 397, 249-259.
[Tillman 2013] Tillman, G.; Simmons, M.; Garrish, J.; Seal, B. Expression of a Clostridium perfringens genome-encoded putative N-acetylmuramoyl-L-alanine amidase as a potential antimicrobial to control the bacterium (2013), Arch. Microbiol., 195, 675-681.
[Yang 2013] Yang, J.; Peng, Q.; Chen, Z.; Deng, C.; Shu, C.; Zhang, J.; Huang, D.; Song, F. Transcriptional regulation and characteristics of a novel N-acetylmuramoyl-L-alanine amidase gene involved in Bacillus thuringiensis mother cell lysis (2013), J. Bacteriol., 195, 2887-2897.
[Prigozhin 2013] Prigozhin, D.M.; Mavrici, D.; Huizar, J.P.; Vansell, H.J.; Alber, T. Structural and biochemical analyses of Mycobacterium tuberculosis N-acetylmuramyl-L-alanine amidase Rv3717 point to a role in peptidoglycan fragment recycling (2013), J. Biol. Chem., 288, 31549-31555.
[Chen 2018] Chen, X.; Gao, T.; Peng, Q.; Zhang, J.; Chai, Y.; Song, F. Novel cell wall hydrolase CwlC from Bacillus thuringiensis is essential for mother cell lysis (2018), Appl. Environ. Microbiol., 84, e02640-17 .
[Chang 2017] Chang, Y.; Ryu, S. Characterization of a novel cell wall binding domain-containing Staphylococcus aureus endolysin LysSA97 (2017), Appl. Microbiol. Biotechnol., 101, 147-158 .
[Linden 2015] Linden, S.; Zhang, H.; Heselpoth, R.; Shen, Y.; Schmelcher, M.; Eichenseher, F.; Nelson, D. Biochemical and biophysical characterization of PlyGRCS, a bacteriophage endolysin active against methicillin-resistant Staphylococcus aureus (2015), Appl. Microbiol. Biotechnol., 99, 741-752 .
[Patel 2020] Patel, J.G.; Narra, H.P.; Sepuru, K.M.; Sahni, A.; Golla, S.R.; Sahni, A.; Singh, A.; Schroeder, C.L.C.; Chowdhury, I.H.; Popov, V.L.; Sahni, S.K. Evolution, purification, and characterization of RC0497 a peptidoglycan amidase from the prototypical spotted fever species Rickettsia conorii (2020), Biol. Chem., 401, 249-262c .
[Young 2019] Young, B.F.; Roth, B.M.; Davies, C. 1H, 13C, and 15N resonance assignments of N-acetylmuramyl-L-alanine amidase (AmiC) N-terminal domain (NTD) from Neisseria gonorrhoeae (2019), Biomol. NMR Assign., 13, 63-66 .
[Wu 2015] Wu, X.; Grover, N.; Paskaleva, E.E.; Mundra, R.V.; Page, M.A.; Kane, R.S.; Dordick, J.S. Characterization of the activity of the spore cortex lytic enzyme CwlJ1 (2015), Biotechnol. Bioeng., 112, 1365-1375 .
[Dubey 2018] Dubey, A.; Priyadarshini, R. Amidase activity is essential for medial localization of AmiC in Caulobacter crescentus (2018), Curr. Genet., 64, 661-675 .
[Farkasovska 2016] Farkasovska, J.; Godany, A. Characterization of the N-terminal catalytic domain of Lytmu1/6, an endolysin from Streptomyces aureofaciens Phage mu1/6 (2016), Curr. Microbiol., 73, 602-610 .
[Buettner 2016] Buettner, F.M.; Faulhaber, K.; Forchhammer, K.; Maldener, I.; Stehle, T. Enabling cell-cell communication via nanopore formation structure, function and localization of the unique cell wall amidase AmiC2 of Nostoc punctiforme (2016), FEBS J., 283, 1336-1350 .
[Yang 2017] Yang, P.J.; Zhan, M.Y.; Ye, C.; Yu, X.Q.; Rao, X.J. Molecular cloning and characterization of a short peptidoglycan recognition protein from silkworm Bombyx mori (2017), Insect Mol. Biol., 26, 665-676 .
[Lenz 2016] Lenz, J.D.; Stohl, E.A.; Robertson, R.M.; Hackett, K.T.; Fisher, K.; Xiong, K.; Lee, M.; Hesek, D.; Mobashery, S.; Seifert, H.S.; Davies, C.; Dillard, J.P. Amidase activity of AmiC controls cell separation and stem peptide release and is enhanced by NlpD in Neisseria gonorrhoeae (2016), J. Biol. Chem., 291, 10916-10933 .
[Chaput 2016] Chaput, C.; Ecobichon, C.; Pouradier, N.; Rousselle, J.C.; Namane, A.; Boneca, I.G. Role of the N-acetylmuramoyl-L-alanyl amidase, AmiA, of Helicobacter pylori in peptidoglycan metabolism, daughter cell separation, and virulence (2016), Microb. Drug Resist., 22, 477-486 .
[Oliveira 2015] Oliveira, A.; Leite, M.; Kluskens, L.D.; Santos, S.B.; Melo, L.D.; Azeredo, J. The first Paenibacillus larvae bacteriophage endolysin (PlyPl23) with high potential to control american foulbrood (2015), PLoS ONE, 10, e0132095 .
[Senzani 2017] Senzani, S.; Li, D.; Bhaskar, A.; Ealand, C.; Chang, J.; Rimal, B.; Liu, C.; Joon Kim, S.; Dhar, N.; Kana, B. An Amidase_3 domain-containing N-acetylmuramyl-L-alanine amidase is required for mycobacterial cell division (2017), Sci. Rep., 7, 1140 .
[Swift 2015] Swift, S.M.; Seal, B.S.; Garrish, J.K.; Oakley, B.B.; Hiett, K.; Yeh, H.Y.; Woolsey, R.; Schegg, K.M.; Line, J.E.; Donovan, D.M. A thermophilic phage endolysin fusion to a Clostridium perfringens-specific cell wall binding domain creates an anti-Clostridium antimicrobial with improved thermostability (2015), Viruses, 7, 3019-3034 .
[Zhang 2024] Zhang, J.; Lu, F.; Li, M. Identification and investigation of the effects of N-acetylmuramoyl-L-alanine amidase in Bacillus amyloliquefaciens for the cell lysis and heterologous protein production (2024), Int. J. Biol. Macromol., 256, 128468.